Relations of Homo sapiens PIP4K2A in PathBank, through Pathway Commons
Pathway Commons derived these pairs by rule from the database's reactions. Any PMIDs belong to those reactions, and may not test the pair.

PIP4K2A catalyses a step that follows the step catalysed by FIG4 [PMID 2538472, 9367159, 17556371]; PIKFYVE; PIP5K1A [PMID 9367159, 9660759, 18753295, 19896968, 23758345, 25495341]; VAC14.
PIP4K2A catalyses a step that precedes the step catalysed by INPP5D [PMID 1374684, 1381348, 2466336, 2833705, 7543144, 7624799 and 119 more]; INPP5E [PMID 2538472, 9367159, 10764818]; PIK3CD [PMID 164238, 1372019, 1374684, 1381348, 2174051, 2466336 and 133 more]; PIK3R1 [PMID 164238, 1372019, 1374684, 1381348, 2174051, 2466336 and 134 more]; PLCB1 [PMID 1333955, 1374290, 1376928, 1599430, 1644792, 1705565 and 30 more]; SYNJ1 [PMID 2538472, 8552192, 9367159, 9428629, 10224048, 10593988 and 9 more].